Reaction: H2O + L-Proline + Acceptor <-> Reduced acceptor + (S)-1-Pyrroline-5-carboxylate (SABIO-RK)